# 1-Hydroxypyrene-6,7-oxide
KEGG compound C18265

Properties
- Formula: C16H10O2
- Exact mass: 234.0681
- Mol weight: 234.25

Reactions
- 1-Hydroxypyrene + Oxygen <=> 1-Hydroxypyrene-6,7-oxide + H2O (R09171, EC 1.14.-.-)
- 1-Hydroxypyrene-6,7-oxide <=> 1,6-Dihydroxypyrene (R09172)

Pathways
- Polycyclic aromatic hydrocarbon degradation (map00624)
- Microbial metabolism in diverse environments (map01120)

Cross-references
- PubChem: 103061447
- ChEBI: 81616
